Wnt/Beta-catenin signaling inhibitors in current and past clinical trials
Organism: Homo sapiens. WikiPathways WP5442.
Classified as: signaling pathway; Wnt signaling pathway

Wnt/Beta-catenin signaling inhibitors in current and past clinical trials

Interactions (the order is not curated; it follows the arrows of the diagram):
1. OMP-54f28 inhibits WNT
2. WNT binds LRP5
3. WNT binds Frizzled
4. Frizzled binds DVL
5. OTSA101-DTPA-90Y inhibits Frizzled
6. OMP-18R5 inhibits Frizzled
7. WNT-974 inhibits PORCN [endoplasmic reticulum]
8. ETC-1922159 inhibits PORCN [endoplasmic reticulum]
9. RXC004 inhibits PORCN [endoplasmic reticulum]
10. CGX-1321 inhibits PORCN [endoplasmic reticulum]
11. WNT [endoplasmic reticulum] leads to WNT {Ac} (modified by PORCN [endoplasmic reticulum])
12. CTNNB1 leads to CTNNB1 [nucleus]
13. PRI 724 inhibits CBP (CREBBP) [nucleus]
14. SM08502 inhibits CTNNB1 [nucleus]

Genes and proteins (6): CREBBP, PORCN, LRP5, CTNNB1, APC, LRP6

Metabolites: ETC-1922159 (Wikidata Q124448578), SM08502 (Wikidata Q124448796), RXC004 (Wikidata Q124439695), OMP-18R5 (Wikidata Q7915216), WNT-974 (PubChem-compound 46926973), PRI 724 (Wikidata Q123515698), OMP-54f28 (Wikidata Q124625115), CGX-1321 (Wikidata Q124448546), OTSA101-DTPA-90Y (Wikidata Q124449028)

Diagram labels: Acylation
References:
- Jung YS et al. (2020) Wnt signaling in cancer: therapeutic targeting of Wnt signaling beyond β-catenin and the destruction complex. Exp Mol Med. PMID 32037398